Type: peptide

Targets:
- SST1 receptor [SSTR1] (agonist, full agonist; pKi 9.1-9.6; human; PMID 9650799, 10598788, 15333679)
- SST2 receptor [SSTR2] (agonist, full agonist; pKi 8.8-9.3; human; PMID 9650799, 10598788, 15333679)
- SST3 receptor [SSTR3] (agonist, full agonist; pKi 8.7-9.9; human; PMID 9650799, 10598788, 15333679)
- SST4 receptor [SSTR4] (agonist, full agonist; pKi 8.5-9.6; human; PMID 9650799, 10598788)
- SST5 receptor [Sstr5] (agonist, full agonist; pKi 8.8-9.8; mouse; PMID 10818261)
- SST5 receptor [SSTR5] (agonist, full agonist; pKi 8.5-10.2; human; PMID 9650799, 10598788, 15333679)

Ligand: CST-17